Possible Homo sapiens genes, matched automatically to the figure's text: RAD17

Caption: Fig. 8. A model for checkpoint regulation of meiotic chromosome segregation and spore morphogenesis by Sum1 and Ndt80. In this model, persistent DSBs signal through the Rad17/Rad24/Mec1 checkpoint signaling pathway to negatively regulate Sum1 destruction in prophase. The signaling pathway is shown to inhibit X, which could represent a trans-acting component of the degradation machinery or a cis-domain of the Sum1 protein itself required for its destruction. The pachytene checkpoint is also shown to negatively regulate Ndt80 (; ). Different classes of MSE can be regulated by Sum1, by Ndt80, or by both Sum1 and Ndt80 due to differential affinities of MSE sequence variants for these proteins (). A set of promoters regulated by the Sum1/Ndt80 class of MSE would be rate limiting for chromosome segregation. Thus, mutation of either SUM1 or RAD17 would increase the expression of this gene set to partially bypass the checkpoint block and permit chromosome segregation. In contrast, a set of promoters regulated predominantly by the Sum1 class of MSE, as well as a set of promoters regulated predominantly by the Ndt80 class of MSE, is required for spore morphogenesis. Thus, mutation of both SUM1 and RAD17 are required to completely bypass the block to allow spore formation under conditions where the checkpoint is active.
Paper: The pachytene checkpoint in Saccharomyces cerevisiae requires the Sum1 transcriptional repressor. Anne Lindgren, et al. EMBO J. 2000 Dec 1;19(23):6489-6497. PMC305847, F8
Pathway figure: The pachytene checkpoint in Saccharomyces cerevisiae requires the Sum1 transcriptional repressor
